OptFlux repository model iCyn731: Nitrogen metabolism
Organism: an organism that the file does not name
5 reactions and 6 genes.
The model file names no subsystems; reactions are grouped by the subsystem or pathway that their identifiers have in BiGG, VMH, KEGG or MetaCyc, so a group may be only a fragment of its pathway.

1. Nitrite:ferredoxin oxidoreductase, EC 1.7.7.2
   2 H+ + 2 Reduced ferredoxin + Nitrate → H2O + 2 Oxidized ferredoxin + Nitrite  (cytosol)
   Genes: Cyan7425_4566

2. Ammonia:ferredoxin oxidoreductase, EC 1.7.7.1
   8 H+ + 6 Reduced ferredoxin + Nitrite → 2 H2O + NH3 + 6 Oxidized ferredoxin  (cytosol)
   Genes: Cyan7425_4573

3. reduced ferredoxin:dinitrogen oxidoreductase (ATP-hydrolysing), EC 1.18.6.1
   16 H2O + 16 ATP + 8 Reduced ferredoxin + N2 → 2 NH3 + 6 H+ + 16 ADP + 16 Phosphate + 8 Oxidized ferredoxin + H2  (cytosol)
   Genes: Cyan7425_2366 and Cyan7425_2364 and Cyan7425_2365

4. Cyanate C-N-lyase, EC 4.2.1.104
   H+ + H2CO3 + Cyanate → CO2 + Carbamate  (cytosol)
   Genes: Cyan7425_0296

5. carbamate hydro-lyase, EC 4.2.1.104
   2 H+ + Carbamate ⇌ NH3 + CO2  (cytosol)
   Genes: Cyan7425_0296

Genes: Cyan7425_4573, Cyan7425_4566, Cyan7425_2366, Cyan7425_2364, Cyan7425_2365, Cyan7425_0296